Text mining of the figure suggests these Homo sapiens genes: DUOX2, RIGI, MAVS, TBK1, IRF3, IFIT1, DUOXA2, TRAF3, TRAF6

Caption: Model of the innate immune antiviral response triggered by IFNβ and TNFα in AECs. SeV infection of AECs triggers the secretion of IFNβ and TNFα. Binding of IFNβ to its cognate receptor activates the “classic” antiviral pathway mediated by the ISGF3 TF. Additionally, the synergism between IFNβ and TNFα induces late DUOX2 expression through a non-canonical antiviral signaling pathway. This pathway involves STAT2 and IRF9, but is entirely independent of STAT1. Late DUOX2 induction and H2O2 production is essential for the cells to mount an efficient antiviral state, at least in part through the regulation of IFNβ and IFNλ levels at late time points of infection. The importance of this novel airway antiviral defense mechanism is underlined by the observation that pathogenic RSV is able to counteract DUOX2 induction, suggesting that RSV has evolved a strategy to evade the DUOX2-dependent antiviral response.
Paper: IFNβ/TNFα synergism induces a non-canonical STAT2/IRF9-dependent pathway triggering a novel DUOX2 NADPH Oxidase-mediated airway antiviral response. Karin Fink, et al. Cell Res. 2013 May;23(5):673-690. PMC3641604, F9
Pathway figure: The innate immune antiviral response triggered by IFNB and TNFA in AECs
